Pathway figure: GAi-mediated activation of the PI3K-Akt-mTORC1 pathway in response to EGF
Paper: Gαi1 and Gαi3 Are Required for Epidermal Growth Factor–Mediated Activation of the Akt-mTORC1 Pathway. Cong Cao, et al. Sci Signal. ;2(68):ra17-ra17. PMC4138699, Fig. 7
Automatic matches of the figure's words to Homo sapiens gene names (unchecked): EGF, PDK1, GAB1, GSK3B

Caption: Model of Gαi-mediated activation of the PI3K-Akt-mTORC1 pathway in response to EGF. EGF induces formation of a complex between EGFR, Gαi, and Gab1. Recruitment of Gαi to the receptor may occur directly or through an as yet unidentified protein. Subsequently, Gαi interacts with Gab1, which promotes its phosphorylation by the EGFR or a non-RTK. Activated Gab1 interacts with the regulatory subunit of PI3K (p85), which leads to the activation of the catalytic subunits of PI3K (p110). Active PI3K phosphorylates PIP2 (phosphatidylinositol 4,5-bisphosphate) to generate PIP3 (phosphatidylinositol 3,4,5-trisphosphate), which in turn interacts with the pleckstrin homology domain of Akt and PDK1, and PDK1 phosphorylates Akt on Thr308. Activated Gab1 uses an unidentified mechanism to trigger the activation of mTORC2, which leads to the phosphorylation of Akt on Ser473. When Akt is activated, it phosphorylates FOXO, GSK-3α, and GSK-3β and triggers the activation of mTORC1, which results in phosphorylation of 4E-BP1 and S6K, which in turn phosphorylates S6.
